One subsystem of Sco-GEM, a genome-scale metabolic model of Streptomyces coelicolor A3(2): 1 reaction and 1 gene.
The model file names no subsystems; reactions are grouped by the subsystem or pathway that their identifiers have in BiGG, VMH, KEGG or MetaCyc, so a group may be only a fragment of its pathway.

- 2-Oxobutanoate + CO2 + H+ + NADH <=> NAD+ + D-erythro-3-Methylmalate in the cytoplasm. (2R,3S)-3-methylmalate:NAD+ oxidoreductase (EC 1.1.1.85), encoded by leuB [SCO5522]. KEGG R00994; MetaNetX MNXR106779.

Subsystem: Amino acid metabolism: Valine, Leucine and Isoleucine biosynthesis